SPRY1 (Homo sapiens): relations recorded in Comparative Toxicogenomics Database
This database curates links between chemicals and genes. Its gene-to-gene pairs are inferred by rule, often only because both genes are linked to the same chemical, so the cited papers may not show a direct effect.

SPRY1 controls expression of ACTA2 [PMID 30201452].
SPRY1 has its expression controlled by INS [PMID 28628672]; NOG [PMID 27188386]; RELA [PMID 22387281]; TGFB1 [PMID 30165855].
SPRY1 is affected by 17beta-estradiol [PMID 22574217, 30165855]; 2,2',5,5'-tetrachlorobiphenyl [PMID 36804509]; 2,3,7,8-tetrachlorodibenzodioxine [PMID 19933214, 20106945, 21215274, 21632981, 21802500, 33387578 and 1 more]; 2-methylcholine [PMID 21179406]; 3-isobutyl-1-methyl-7H-xanthine [PMID 28628672]; 4,4'-sulfonyldiphenol [PMID 28628672]; 5-fluorouracil [PMID 17039268]; CGP 52608 [PMID 28238834]; Copper [PMID 20971185]; Resveratrol [PMID 19371625, 26667767]; Silver [PMID 26014281, 26551752, 27131904]; Vincristine [PMID 23649840]; acrylamide [PMID 32763439]; aflatoxin B1 [PMID 20106945, 22100608, 27153756]; all-trans-retinoic acid [PMID 23724009]; amphotericin B [PMID 28534445]; aristolochic acid A [PMID 33212167]; arsenite(3-) [PMID 22387281]; baicalein [PMID 30201452]; benzo[a]pyrene [PMID 20106945, 21632981, 21802500, 27901495, 35870112]; beta-naphthoflavone [PMID 32858204]; bisphenol A [PMID 27685785, 30816183, 34947998]; bisphenol F [PMID 28628672]; cadmium dichloride [PMID 25596134]; caffeine [PMID 35688186].
SPRY1 is affected by chloroacetaldehyde [PMID 25596134]; cidofovir anhydrous [PMID 25596134]; cisplatin [PMID 25596134, 27392435]; clodronic acid [PMID 25596134]; copper(II) sulfate [PMID 19549813]; cyclosporin A [PMID 25596134, 27989131]; dexamethasone [PMID 28628672]; dioxygen [PMID 24403227, 25596134]; dorsomorphin [PMID 27188386]; doxorubicin [PMID 29803840, 30031762]; entinostat [PMID 26272509]; ethanol [PMID 23378141, 29432896]; folic acid [PMID 23378141]; formaldehyde [PMID 20655997]; hydrogen peroxide [PMID 20044591]; indometacin [PMID 28628672]; ivermectin [PMID 32959892]; leflunomide [PMID 28988120]; lipopolysaccharide [PMID 26667767]; medroxyprogesterone acetate [PMID 20843944]; nickel atom [PMID 25583101]; nickel dichloride [PMID 21455298]; panobinostat [PMID 26272509]; phenylmercury acetate [PMID 27188386]; potassium chromate [PMID 22714537].
SPRY1 is affected by progesterone [PMID 21795739]; quercetin [PMID 21632981]; rotenone [PMID 29955902]; silicon dioxide [PMID 25895662]; sodium arsenite [PMID 27107786, 28589171]; temozolomide [PMID 31758290]; trichostatin A [PMID 24935251, 26272509, 27188386]; triclosan [PMID 30510588]; tungsten molecular entity [PMID 28666766]; urethane [PMID 28818685]; valproic acid [PMID 23179753, 24896083, 25979313, 26272509, 27188386, 28001369]; vorinostat [PMID 26272509, 27188386].
SPRY1 is in a complex with RORA.